YdcR - Oceanospirillales/Alteromonadales
Oceanospirillales/Alteromonadales, RegPrecise 3

Regulator family: GntR/MocR
Regulator type: Transcription factor
Genomes: Hahella chejuensis KCTC 2396 (1 genes); Cellvibrio japonicus Ueda107 (2 genes)
Most common sites: ATCTGATATGGTTTT-(9)-TTCTGAAACTGTTTG, ATCTGATACGGTTTT-(9)-AACTGAATCTGTTTT

Regulated gene orthologs, most conserved first:
- COG0348 (Polyferredoxin): 2 of 2 genomes (HCH_03522, CJA_3712)
- ydcR (Transcriptional regulator, GntR family): 1 of 2 genomes (CJA_3711)
